A biosynthetic gene cluster
Organism: Caldora  penicillata  FK14-30 (NCBI taxon 1702241)
Biosynthetic class: NRPS, Type I (thioesterases WZC35279 (Type I); release by hydrolysis [doi:10.1021/acs.orglett.3c04083]); PKS, Type I
Locus: OR852429.1, positions 1-37338. Evidence linking the locus to the compound: Enzymatic assays [doi:10.1021/acs.orglett.3c04083]
Annotation: completeness unknown, quality questionable, entry pending.

NCBI Taxonomy ID is given for C. penicillata. ID for this particular strain is not available. Changed coordinates to exclude additional unrelated genes.

Genes, in cluster order
- dolA (WZC35271.1): class I SAM-dependent methyltransferase
- dolB (WZC35272.1): non-ribosomal peptide synthetase. predicted role: biosynthetic, additional; domain order AMP-binding - nMT - PCP
- dolC (WZC35273.1): non-ribosomal peptide synthetase. predicted role: biosynthetic; domain order Condensation_LCL - AMP-binding - PCP - Condensation_LCL - AMP-binding - nMT - PCP
- dolD (WZC35274.1): class I SAM-dependent methyltransferase. predicted role: biosynthetic, additional; domain order oMT
- dolE (WZC35275.1): class I SAM-dependent methyltransferase. predicted role: biosynthetic, additional; domain order oMT
- dolF (WZC35276.1): polyketide synthase. predicted role: biosynthetic; domain order PKS_KS(Hybrid-KS) - PKS_AT - PKS_DHt - PKS_KR - PCP
- dolG (WZC35277.1): non-ribosomal peptide synthetase. predicted role: biosynthetic; domain order Condensation_LCL - AMP-binding - PCP
- dolH (WZC35278.1): polyketide synthase. predicted role: biosynthetic; domain order PKS_KS(Hybrid-KS) - PKS_AT - PKS_KR - PCP
- dolI (WZC35279.1): non-ribosomal peptide synthetase. predicted role: biosynthetic; domain order Condensation_LCL - AMP-binding - PCP - Heterocyclization - AMP-binding - PCP - Thioesterase
- dolJ (WZC35280.1): nonheme diiron monooxygenase
- orf11 (WZC35281.1): cyclase

References: doi:10.1021/acs.orglett.3c04083, doi:10.1021/np010049y, doi:10.3390/md19070363

This cluster makes Dolastatin 10 (MIBiG BGC0002886).

Compounds
- Dolastatin 10: C42H68N6O6S, 784.4921 Da; SMILES CC[C@H](C)[C@@H]([C@@H](CC(=O)N1CCC[C@H]1[C@H](OC)[C@@H](C)C(=O)N[C@@H](CC1=CC=CC=C1)C1=NC=CS1)OC)N(C)C(=O)[C@@H](NC(=O)[C@H](C(C)C)N(C)C)C(C)C; bioactivity: cytotoxic at 0.03 nanomolar; structure evidence: NMR [doi:10.1021/np010049y]; database ids npatlas:NPA027334